PDGFRA (Homo sapiens): relations recorded in PhosphoSitePlus

PDGFRA changes the state of SRC [PMID 2136766, 7578094, 8647855, 9271228, 9739761, 10958798 and 366 more].
PDGFRA controls phosphorylation of CCDC88C [PMID 29487190]; SRC [PMID 2136766, 7578094, 9271228, 10958798, 11278940, 11304462 and 364 more].
PDGFRA has its phosphorylation controlled by PDGFRB [PMID 7523122, 11896619, 18701889, 20736484, 21496277, 25884760 and 1 more].